Thermodynamics of the reactions of asparaginase (EC 3.5.1.1), NIST TECRDB

L-asparagine(aq) + H2O(l) = L-aspartate(aq) + ammonia(aq)
  Kitzinger C.; Hems R.; Biochem. J.; 71 395 (1959). Method: calorimetry. Buffer: borate (0.01 mol dm-3).
  - ΔH -21.5 kJ/mol, T 295.0 K, pH 8.5
L-asparagine(aq) + H2O(l) = L-aspartate(aq) + ammonia(aq)
  Rekharsky M.V.; Slozhenikina Yu.B.; Skuya A.Zh.; Egorov A.M.; Gal'chenko G.L.; Thermochim. Acta; 91 79 (1985). Method: calorimetry. Buffer: phosphate (0.05 mol dm-3).
  - ΔH -24.56 kJ/mol, T 298.15 K, pH 6.86
L-asparagine(aq) + H2O(l) = L-aspartate(aq) + ammonia(aq)
  00KIS/TEW Method: calorimetry and chromatography.
  - T 298.15 K, pH 7.03, I 0.11 M, rating A
L-asparagine(aq) + H2O(l) = L-aspartate(aq) + ammonia(aq)
  Kishore N.; Tewari Y.B.; Goldberg R. N.; "A thermodynamic study of the hydrolysis of L-glutamine to (L-glutamate + ammonia) and of L-asparagine to (L-aspartate + ammonia)"; J. Chem. Thermodyn.; in press. Method: calorimetry. Buffer: phosphate.
  - T 298.15 K, pH 7.03, rating A